Organism: Homo sapiens

Regulation collected from pathway and interaction resources:
- AR (Androgen receptor) regulates transcription of [this gene product] [HTRIdb; PMID 20610535]
- Transcription factors without a cited paper, each regulates transcription of [this gene product]: STAT1 [KEGG, PAZAR, DoRothEA confidence A]

Intercellular roles and location: intracellular

Target: ZNF19
Identifier: P17023
Protein name: Zinc finger protein 19